ITPKC (Homo sapiens): relations recorded in Comparative Toxicogenomics Database
Pathway Commons computed the links between genes from records about chemicals. Many just mean that two genes share a chemical or a treatment in the cited papers.

ITPKC has its expression controlled by INS [PMID 28628672].
ITPKC is affected by 2-palmitoylglycerol [PMID 37199045]; 3-isobutyl-1-methyl-7H-xanthine [PMID 28628672]; 4,4'-sulfonyldiphenol [PMID 28628672]; N(alpha)-methyl-L-tryptophan [PMID 31054353]; aristolochic acid A [PMID 33212167]; bis(2-ethylhexyl) phthalate [PMID 31163220]; calcitriol [PMID 21592394]; cisplatin [PMID 27392435]; cobalt dichloride [PMID 19320972, 19376846]; copper(II) sulfate [PMID 19549813]; cyclosporin A [PMID 20106945, 25562108]; dexamethasone [PMID 28628672]; ethyl methanesulfonate [PMID 23649840]; formaldehyde [PMID 23649840]; indometacin [PMID 28628672]; methyl methanesulfonate [PMID 23649840]; ozone [PMID 35430440]; protein kinase inhibitor [PMID 28003376]; quercetin [PMID 30152185]; silicon dioxide [PMID 25351596]; sunitinib [PMID 31533062]; testosterone [PMID 21592394, 33359661]; urethane [PMID 28818685].